Neuroblasts
Organism: Homo sapiens
Source: PanglaoDB, cell type

Members (50):
ASCL1, CCKAR, CCKBR, CNR1, CUX2, DAB1, DCX, DLL3, DLX2, DRAXIN, EFNA2, EGFR, EOMES, EPHA4, ERBB4, EZH2, GRM5, IGFBPL1, ISL1, ITGA6, KLK3, LRP8, MAPK7, MARK2, NCAM1, NCAN, NES, NEUROD1, NEUROG1, NEUROG2, NKX6-1, NTNG1, PBX1, PHF1, POU6F2, PROK2, PROKR2, PROS1, SALL3, SCGN, SIRT1, SP8, SP9, TACC3, TRIM32, TSHZ1, TUBB3, VLDLR, WT1, ZBED4